Mir193a (MGI:MGI:2676857)
Organism: Mus musculus
Type: Gene Ontology causal activity model

Annotated activities:
- Mir193a acts causally upstream of or within male sex differentiation [expression pattern: PMID 23946534]
- Mir193a acts causally upstream of or within cellular response to amino acid stimulus (occurs in liver) [direct assay: PMID 20548288]
- Mir193a acts causally upstream of or within cellular response to lipopolysaccharide [direct assay: PMID 21247879]